Relations of Homo sapiens CLEC12A-AS1 in Comparative Toxicogenomics Database, through Pathway Commons

CLEC12A-AS1 is affected by acrylamide [PMID 32763439].